Reaction: Arg-Pro-Arg-Ala-Ala-Thr-Phe (MNXM167089) + ATP (MNXM3) = Arg-Pro-Arg-Ala-Ala-Thr-phosphate-Phe (MNXM167090) + ADP (MNXM40333)
Not balanced or not checked.
Compounds:
- Arg-Pro-Arg-Ala-Ala-Thr-Phe (MNXM167089; sabiorkM:29316)
- ATP (MNXM3; chebi:30616), C10H12N5O13P3, charge -4, SMILES NC1=NC=NC2=C1N=CN2[C@@H]1O[C@H](COP(=O)([O-])OP(=O)([O-])OP(=O)([O-])[O-])[C@@H](O)[C@H]1O
- Arg-Pro-Arg-Ala-Ala-Thr-phosphate-Phe (MNXM167090; sabiorkM:29315)
- ADP (MNXM40333; chebi:456216), C10H12N5O10P2, charge -3, SMILES NC1=NC=NC2=C1N=CN2[C@@H]1O[C@H](COP(=O)([O-])OP(=O)([O-])[O-])[C@@H](O)[C@H]1O

The same reaction in each source database:
- SABIO-RK: ATP + Arg-Pro-Arg-Ala-Ala-Thr-Phe = ADP + Arg-Pro-Arg-Ala-Ala-Thr-phosphate-Phe

Names: non-specific serine/threonine protein kinase
EC numbers: 2.7.11.1 (non-specific serine/threonine protein kinase)
Source identifiers: SABIO-RK 13751
MetaNetX MNXR132302
